prokr1a (ZFIN:ZDB-GENE-110411-180)
Organism: Danio rerio
Type: Gene Ontology causal activity model

Annotated activities:
- prokr1a acts causally upstream of or within angiogenesis [PMID 29545372]